Kinetic measurements of one enzymatic reaction
Homo sapiens: inositol-hexakisphosphate kinase (EC 2.7.4.21).
  - forward direction; rate law Michaelis-Menten; recombinant; pH 6.2, 37 °C; concentration(ATP) 0.001 M, Vmax 2.167e-09 mol s^-1 g^-1, kcat/Km(5-PP-InsP5) 3900 M^-1 s^-1, kcat 0.0004 s^-1, concentration(5-PP-InsP5) 1.6e-08 to 6.5e-06 M, Km(5-PP-InsP5) 1e-07 M
  - forward direction; rate law Michaelis-Menten; recombinant; pH 6.2, 37 °C; Km(5-PP-InsP5) 1.9e-07 M, concentration(ATP) 0.001 M, Vmax 2.3e-08 mol s^-1 g^-1, concentration(5-PP-InsP5) 1.6e-08 to 6.5e-06 M, kcat 0.0038 s^-1, kcat/Km(5-PP-InsP5) 2.04e+04 M^-1 s^-1
  - forward direction; rate law Michaelis-Menten; recombinant; pH 6.2, 37 °C; kcat/Km(5-PP-InsP5) 1.03e+04 M^-1 s^-1, kcat 0.00123 s^-1, concentration(ATP) 0.001 M, concentration(5-PP-InsP5) 1.6e-08 to 6.5e-06 M, Vmax 1.733e-08 mol s^-1 g^-1, Km(5-PP-InsP5) 1.2e-07 M
Homo sapiens: diphosphoinositol-pentakisphosphate kinase (EC 2.7.4.24).
  - forward direction; rate law Michaelis-Menten; recombinant; pH 7.2, 37 °C; concentration(unknown compound) 0.0002 mg/ml, concentration(5-PP-InsP5) 0 to 2e-06 M, Km(5-PP-InsP5) 3.4e-07 M, concentration(ATP) 0.01 M, Vmax 1.383e-07 mol s^-1 g^-1
Mus musculus: inositol-hexakisphosphate kinase (EC 2.7.4.21).
  - forward direction; rate law Michaelis-Menten; recombinant; pH 6.2, 37 °C; kcat 0.0163 s^-1, concentration(ADP) 0.001 M, kcat/Km(5-PP-InsP5) 3.01e+04 M^-1 s^-1, Km(5-PP-InsP5) 5.4e-07 M, Vmax 8.717e-08 mol s^-1 g^-1, concentration(5-PP-InsP5) 1.6e-08 to 6.5e-06 M

Reaction: ATP + 5-PP-InsP5 <-> ADP + Bisdiphosphoinositol tetrakisphosphate (SABIO-RK)